MNXR177042: N-acetylgalactosamine 4-sulfate 6-O-sulfotransferase

Reaction: adenosine 3',5'-bisphosphate (MNXM1103458) + H(+) (MNXM1) + CHONDROITIN-46-DISULFATE (MNXM726668) = 3'-phosphoadenylyl sulfate (MNXM1104555) + CHONDROITIN-4-SULFATE (MNXM499432)
Mass and charge balanced.
EC numbers: 2.8.2.33 (N-acetylgalactosamine 4-sulfate 6-O-sulfotransferase)

The same reaction in each source database:
- ModelSEED rxn24530 (N-acetylgalactosamine 4-sulfate 6-O-sulfotransferase; 3'-phosphoadenylyl-sulfate:[dermatan]-4-O-sulfo-N-acetyl-D-galactosamine 6-O-sulfotransferase; CHST15 (gene name); GalNAc4S-6ST; RXN-7954.c): 3-phosphoadenylylsulfate + CHONDROITIN-4-SULFATE = Adenosine 3-5-bisphosphate + H+ + CHONDROITIN-46-DISULFATE
- ModelSEED rxn24531 (N-acetylgalactosamine 4-sulfate 6-O-sulfotransferase; 3'-phosphoadenylyl-sulfate:[dermatan]-4-O-sulfo-N-acetyl-D-galactosamine 6-O-sulfotransferase; CHST15 (gene name); GalNAc4S-6ST; RXN-7954.g): 3-phosphoadenylylsulfate + CHONDROITIN-4-SULFATE = Adenosine 3-5-bisphosphate + H+ + CHONDROITIN-46-DISULFATE
